UDP-3-O-(3OH-C10:0)-N-acetylglucosamine (cpd17071) in ModelSEED biochemistry

formula C27H43N3O19P2, charge 0

Formed in:
- UDP-N-acetylglucosamine + (R)-3-Hydroxydecanoyl-[acyl-carrier protein] <=> ACP + UDP-3-O-(3OH-C10:0)-N-acetylglucosamine (rxn13882)
Consumed in:
- H2O + UDP-3-O-(3OH-C10:0)-N-acetylglucosamine <=> Acetate + UDP-3-O-(3OH-C10:0)-D-glucosamine (rxn13883)